Organism: Pseudomonas aeruginosa PAO1
Location: Cell inner membrane; Multi-pass membrane protein (Potential)
General function: Involved in transport
Specific function: Imports putrescine

Protein: Putrescine importer (puuP, PA2041)